Organism: Homo sapiens
Source: HTRIdb
Content: experimentally verified transcription factor binding to human genes, grouped by technique and paper

Chromatin Immunoprecipitation, PMID 16464847 (1):
COL1A2

Transcription factor: RFX1 (regulatory factor X1)
